Pathway: methylglyoxal degradation
Organism: Escherichia fergusonii (strain ATCC 35469 / DSM 13698 / CCUG 18766 / IAM 14443 / JCM 21226 / LMG 7866 / NBRC 102419 / NCTC 12128 / CDC 0568-73)

Class: Secondary metabolite metabolism

Sub-pathway: (R)-lactate from methylglyoxal
Step 2 of 2: Hydroxyacylglutathione hydrolase, gene gloB (EFER_0241), UniProt B7LW87, EC 3.1.2.6
  an S-(2-hydroxyacyl)glutathione + H2O = a 2-hydroxy carboxylate + glutathione + H(+) [RHEA:21864]
  Cofactors: Zn(2+)
  Function: Thiolesterase that catalyzes the hydrolysis of S-D-lactoyl-glutathione to form glutathione and D-lactic acid.
  Evidence for the pathway: by sequence model
